YPT35 (SGD:S000001147)
GO-CAM causal activity model. Organism: Saccharomyces cerevisiae S288C.

Annotated activities:
- YPT35 has no recorded biological process [GO_REF:0000015]
- YPT35 has phosphatidylinositol-3-phosphate binding [PMID 11557775]
Other statements:
- YPT35 (located in endosome) [PMID 14562095]